Ortholog: voltage-gated sodium channel type IX alpha
KEGG ortholog K04841
Symbol: SCN9A, NAV1.7

Pathways
- Taste transduction (map04742)

Diseases
- Hereditary sensory and autonomic neuropathy (H00265)
- Inherited erythromelalgia (H00771)
- Paroxysmal extreme pain disorder (H00772)
- Congenital insensitivity to pain (H00774)

Functional classification
- KEGG Orthology (KO) > Brite Hierarchies > Protein families: signaling and cellular processes > Ion channels
- Ion channels > Voltage-gated cation channels > Sodium channel, voltage-gated (Nav)

Genes in model organisms
- Homo sapiens (human): SCN9A
- Mus musculus (house mouse): Scn9a
- Rattus norvegicus (rat): Scn9a

Cross-references
- GO: 0005248
- TC: 1.A.1.10.5

References
- Jo T et al. Voltage-gated sodium channel expressed in cultured human smooth muscle cells: involvement of SCN9A. FEBS Lett 567:339-43 (2004) doi:10.1016/j.febslet.2004.04.092
- Klugbauer N et al. Structure and functional expression of a new member of the tetrodotoxin-sensitive voltage-activated sodium channel family from human neuroendocrine cells. EMBO J 14:1084-90 (1995) PMID:7720699
